Pathway figure: TrkB-mediated activation of the phosphatidylinositol-3-kinase/Akt cascade reduces the damage inflicted by oxygen-glucose deprivation in area CA3 of the rat hippocampus
Paper: TrkB-mediated activation of the phosphatidylinositol-3-kinase/Akt cascade reduces the damage inflicted by oxygen-glucose deprivation in area CA3 of the rat hippocampus. Carolina Tecuatl, et al. Eur J Neurosci. ;47(9):1096-1109. PMC5938095, F8
Text mining of the figure suggests these Homo sapiens genes: BDNF, CA3, PC

Caption: A) An episode of OGD-RP causes strong depolarization of CA3 PCs and neurotransmitter release, including glutamate and BDNF. BDNF can be released from the mossy boutons, filopodial extensions (), dendritic trees of CA3 PCs (Kuczewski et al., 2008) but also from astrocytes (). In response to the OGD-mediated depolarization, fast-spiking interneurons in Stratum Lucidum also exhibit increased glutamatergic activity modulated by TrkB receptors (Herrera-López, Barrionuevo and Galván, unpublished observations). B) The proposed mechanism by which BDNF/TrkB counteract the deleterious effects of OGD-RP in CA3 PCs requires downstream activation of the PI-3-K/Akt, and possibly activation of the mechanistic target of the rapamycin (mTOR), to promote cell survival. Activation of this signaling cascade maintain the membrane integrity, and reduces the expression of Caspase-3 enzyme in OGD-RP treated slices. Simultaneously, the BDNF-mediated activation of TrkB receptor causes a downregulation of the MAPK-ERK 1/2 pathway and upregulation of the CaMKII pathway.
